Pathway figure: Research Progress on Fungal Sesterterpenoids Biosynthesis
Paper: Research Progress on Fungal Sesterterpenoids Biosynthesis. Ping Zhang, et al. J Fungi (Basel). 2022 Oct;8(10):1080. PMC9605422, F9
Text mining of the figure suggests these Homo sapiens genes: KLHL27, BTC, HT

Caption: The BGC for betaestacins (A) and their biosynthetic pathway (B).
